MNXR201744: reaction in the MetaNetX namespace

Reaction: (R)-carnitine [side 1] + 2-oxoglutarate [side 2] = (R)-carnitine [side 2] + 2-oxoglutarate [side 1]
Mass and charge balanced. Transport between compartments.
Compounds:
- (R)-carnitine (MNXM1105737; chebi:16347), C7H15NO3, charge 0, SMILES C[N+](C)(C)C[C@H](O)CC(=O)[O-]
- 2-oxoglutarate (MNXM1368744; chebi:16810), C5H4O5, charge -2, SMILES O=C([O-])CCC(=O)C(=O)[O-]

The same reaction in each source database:
- Rhea 72511: (R)-carnitine(out) + 2-oxoglutarate(in) = (R)-carnitine(in) + 2-oxoglutarate(out)
